# DDB complex

Organism: Homo sapiens

## Subunits
DNA damage-binding protein 1 (DDB1, UniProt Q16531). Required for DNA repair. Binds to DDB2 to form the UV- damaged DNA-binding protein complex (the UV-DDB complex). The UV- DDB complex may recognize UV-induced DNA damage and recruit proteins of the nucleotide excision repair pathway (the NER pathway) to initiate DNA repair. The UV-DDB complex preferentially binds to cyclobutane pyrimidine dimers (CPD), 6-4 photoproducts (6-4 PP), apurinic sites and short mismatches. Also appears to function as a component of numerous distinct DCX (DDB1-CUL4-X-box) E3 ubiquitin-protein ligase complexes which mediate the ubiquitination and subsequent proteasomal degradation of target proteins. The functional specificity of the DCX E3 ubiquitin- protein ligase complex is determined by the variable substrate recognition component recruited by DDB1. DCX(DDB2) (also known as DDB1-CUL4-ROC1, CUL4-DDB-ROC1 and CUL4-DDB-RBX1) may ubiquitinate histone H2A, histone H3 and histone H4 at sites of UV-induced DNA damage. The ubiquitination of histones may facilitate their removal from the nucleosome and promote subsequent DNA repair. DCX(DDB2) also ubiquitinates XPC, which may enhance DNA-binding by XPC and promote NER. DCX(DTL) plays a role in PCNA-dependent polyubiquitination of CDT1 and MDM2-dependent ubiquitination of TP53 in response to radiation-induced DNA damage and during DNA replication. DCX(ERCC8) (the CSA complex) plays a role in transcription-coupled repair (TCR). May also play a role in ubiquitination of CDKN1B/p27kip when associated with CUL4 and SKP2
DNA damage-binding protein 2 (DDB2, UniProt Q92466). Required for DNA repair. Binds to DDB1 to form the UV- damaged DNA-binding protein complex (the UV-DDB complex). The UV- DDB complex may recognize UV-induced DNA damage and recruit proteins of the nucleotide excision repair pathway (the NER pathway) to initiate DNA repair. The UV-DDB complex preferentially binds to cyclobutane pyrimidine dimers (CPD), 6-4 photoproducts (6-4 PP), apurinic sites and short mismatches. Also appears to function as the substrate recognition module for the DCX (DDB1- CUL4-X-box) E3 ubiquitin-protein ligase complex DDB1-CUL4-ROC1 (also known as CUL4-DDB-ROC1 and CUL4-DDB-RBX1). The DDB1-CUL4- ROC1 complex may ubiquitinate histone H2A, histone H3 and histone H4 at sites of UV-induced DNA damage. The ubiquitination of histones may facilitate their removal from the nucleosome and promote subsequent DNA repair. The DDB1-CUL4-ROC1 complex also ubiquitinates XPC, which may enhance DNA-binding by XPC and promote NER. Isoform D1 and isoform D2 inhibit UV-damaged DNA repair